BioModels MODEL0406151557: Noble1984_SinoAtrialNode

Publication: PMID 6149553

This a model from the article:
A model of sino-atrial node electrical activity based on a modification of the DiFrancesco-Noble (1984) equations.
Noble D, Noble SJ. Proc R Soc Lond B Biol Sci. 1984 Sep 22;222(1228):295-304. 6149553 ,
Abstract:
DiFrancesco & Noble's (1984) equations (Phil. Trans. R. Soc. Lond. B (in the press.] have been modified to apply to the mammalian sino-atrial node. The modifications are based on recent experimental work. The modified equations successfully reproduce action potential and pacemaker activity in the node. Slightly different versions have been developed for peripheral regions that show a maximum diastolic potential near --75 mV and for central regions that do not hyperpolarize beyond --60 to --65 mV. Variations in extracellular potassium influence the frequency of pacemaker activity in the s.a. node model very much less than they do in the Purkinje fibre model. This corresponds well to the experimental observation that the node is less sensitive to external [K] than are Purkinje fibres. Activation of the Na-K exchange pump in the model by increasing intracellular sodium can suppress pacemaker activity. This phenomenon may contribute to the mechanism of overdrive suppression.
This model was taken from the CellML repository and automatically converted to SBML.
The original model was: Noble D, Noble SJ. (1984) - version04
The original CellML model was created by:
Noble, Penny, J
Oxford University
Department of Physiology, Anatomy & Genetics


Rules and equations
- d(V_membrane)/dt = (-(i_f + i_K + i_K1 + i_Na_b + i_Ca_b + i_p + i_NaCa + i_Na + i_si)) / C
- d(y)/dt = speed_y * (alpha_y * (1 - y) - beta_y * y)
- d(x)/dt = alpha_x * (1 - x) - beta_x * x
- d(m)/dt = alpha_m * (1 - m) - beta_m * m
- d(h)/dt = alpha_h * (1 - h) - beta_h * h
- d(d)/dt = alpha_d * (1 - d) - beta_d * d
- d(f)/dt = alpha_f * (1 - f) - beta_f * f
- d(f2)/dt = alpha_f2 - f2 * (alpha_f2 + beta_f2)
- d(Nai)/dt = (-1) * (i_Na + i_Na_b + i_fNa + i_siNa + i_p * 3 + i_NaCa * n_NaCa / (n_NaCa - 2)) / (1 * Vi * F)
- d(p)/dt = alpha_p * (1 - p) - beta_p * p
- d(Ca_up)/dt = 1 * (i_up - i_tr) / (2 * 1 * V_up * F)
- d(Ca_rel)/dt = 1 * (i_tr - i_rel) / (2 * 1 * V_rel * F)
- d(Cai_intracellular_calcium_concentration)/dt = (-1) * (i_siCa + i_Ca_b - 2 * i_NaCa / (n_NaCa - 2) - i_rel + i_up) / (2 * 1 * Vi * F)
- d(Kc)/dt = (-pf) * (Kc - Kb) + 1 * i_mK / (1 * V_e * F)
- d(Ki)/dt = (-1) * i_mK / (1 * Vi * F)
- RTONF = R * T / F
- E_Na = RTONF * ln(Nao / Nai)
- E_K = RTONF * ln(Kc / Ki)
- i_fNa = y * Kc / (Kc + Km_f) * g_f_Na * (V_membrane - E_Na)
- i_fK = y * Kc / (Kc + Km_f) * g_f_K * (V_membrane - E_K)
- i_f = i_fNa + i_fK
- E0_y = V_hyperpolarising_activated_current_y_gate + 52
- alpha_y = 0.05 * exp((-0.067) * E0_y)
- beta_y = {2.5 if abs(E0_y) < delta_y; otherwise E0_y / (1 - 1 * exp((-0.2) * E0_y))}
- I_K = i_K_max * (Ki - Kc * exp((-V_membrane) / RTONF)) / 140
- i_K = x * I_K
- E0_x = V_time_dependent_potassium_current_x_gate + 22
- alpha_x = {2.5 if abs(E0_x) < delta_x; otherwise 0.5 * E0_x / (1 - exp((-E0_x) / 5))}
- beta_x = {2.5 if abs(E0_x) < delta_x; otherwise 0.178 * E0_x / (exp(E0_x / 15) - 1)}
- i_K1 = g_K1 * Kc / (Kc + Km_K1) * (V_membrane - E_K) / (1 + exp((V_membrane + 10 - E_K) * 2 / RTONF))
- i_Na_b = g_Nab * (V_membrane - E_Na)
- E_Ca = 0.5 * RTONF * ln(Cao / Cai_intracellular_calcium_concentration)
- i_Ca_b = g_Cab * (V_membrane - E_Ca)
- i_p = I_p * Kc / (K_mK + Kc) * Nai / (K_mNa + Nai)
- i_NaCa = K_NaCa * (exp(gamma * (n_NaCa - 2) * V_membrane / RTONF) * Nai^n_NaCa * Cao - exp((gamma - 1) * (n_NaCa - 2) * V_membrane / RTONF) * Nao^n_NaCa * Cai_intracellular_calcium_concentration) / ((1 + d_NaCa * (Cai_intracellular_calcium_concentration * Nao^n_NaCa + Cao * Nai^n_NaCa)) * (1 + Cai_intracellular_calcium_concentration / 0.0069))
- E_mh = RTONF * ln((Nao + 0.12 * Kc) / (Nai + 0.12 * Ki))
- i_Na = g_Na * m^3 * h * (V_membrane - E_mh)
- E0_m = V_fast_sodium_current_m_gate + 41
- alpha_m = {2000 if abs(E0_m) < delta_m; otherwise 200 * E0_m / (1 - exp((-0.1) * E0_m))}
- beta_m = 8000 * exp((-0.056) * (V_fast_sodium_current_m_gate + 66))
- alpha_h = 20 * exp((-0.125) * (V_fast_sodium_current_h_gate + 75))
- beta_h = 2000 / (320 * exp((-0.1) * (V_fast_sodium_current_h_gate + 75)) + 1)
- i_siCa = 4 * P_si * (V_membrane - 50) / (RTONF * (1 - exp((-1) * (V_membrane - 50) * 2 / RTONF))) * (Cai_intracellular_calcium_concentration * exp(100 / RTONF) - Cao * exp((-2) * (V_membrane - 50) / RTONF)) * d * f * f2
- i_siK = 0.01 * P_si * (V_membrane - 50) / (RTONF * (1 - exp((-1) * (V_membrane - 50) / RTONF))) * (Ki * exp(50 / RTONF) - Kc * exp((-1) * (V_membrane - 50) / RTONF)) * d * f * f2
- i_siNa = 0.01 * P_si * (V_membrane - 50) / (RTONF * (1 - exp((-1) * (V_membrane - 50) / RTONF))) * (Nai * exp(50 / RTONF) - Nao * exp((-1) * (V_membrane - 50) / RTONF)) * d * f * f2
- i_si = i_siCa + i_siK + i_siNa
- E0_d = V_second_inward_current_d_gate + 24 - 5
- alpha_d = {120 if abs(E0_d) < delta_d; otherwise 30 * E0_d / (1 - exp((-1) * E0_d / 4))}
- beta_d = {120 if abs(E0_d) < delta_d; otherwise 12 * E0_d / (exp(E0_d / 10) - 1)}
- E0_f = V_second_inward_current_f_gate + 34
- alpha_f = {25 if abs(E0_f) < delta_f; otherwise 6.25 * E0_f / (exp(E0_f / 4) - 1)}
- beta_f = 50 / (1 + exp((-1) * (V_second_inward_current_f_gate + 34) / 4))
- beta_f2 = Cai_second_inward_current_f2_gate * alpha_f2 / K_mf2
- V_Cell = 3.14159 * radius^2 * length
- Vi = V_Cell * (1 - V_e_ratio)
- i_up = 2 * 1 * Vi * F / (1 * tau_up * Ca_up_max) * Cai_intracellular_calcium_concentration * (Ca_up_max - Ca_up)
- i_tr = 2 * 1 * V_rel * F / (1 * tau_rep) * p * (Ca_up - Ca_rel)
- E0_p = 34 + V_membrane + 30
- alpha_p = 0.625 * E0_p / (exp(E0_p / 4) - 1)
- beta_p = 5 / (1 + exp((-1) * E0_p / 4))
- i_rel = 2 * 1 * V_rel * F / (1 * tau_rel) * Ca_rel * Cai_intracellular_calcium_concentration^rCa / (Cai_intracellular_calcium_concentration^rCa + K_mCa^rCa)
- V_up = Vi * 0.05
- V_rel = Vi * 0.02
- i_mK = i_K1 + i_K + i_fK + i_siK - 2 * i_p

Parameters
V_membrane (V) = -60 millivolt; R = 8314.47 joule per kilomole kelvin; T = 310 kelvin; F = 96485.3 coulomb per mole; C = 0.006 microF; g_f_Na = 6 microS; g_f_K = 6 microS; Km_f = 45 millimolar; y = 0.007; V_hyperpolarising_activated_current_y_gate (V) millivolt; time_hyperpolarising_activated_current_y_gate (time) second; delta_y = 1e-05 millivolt
speed_y = 2; i_K_max = 20 nanoA; x = 0.54; time_time_dependent_potassium_current_x_gate (time) second; V_time_dependent_potassium_current_x_gate (V) millivolt; delta_x = 0.0001 millivolt; g_K1 = 0.75 microS; Km_K1 = 10 millimolar; g_Nab = 0.07 microS; g_Cab = 0.01 microS; I_p = 50 nanoA; K_mK = 1 millimolar
K_mNa = 40 millimolar; n_NaCa = 3; K_NaCa = 0.002 nanoA; d_NaCa = 0.0001; gamma = 0.5; g_Na = 1.25 microS; m = 0.076; V_fast_sodium_current_m_gate (V) millivolt; time_fast_sodium_current_m_gate (time) second; delta_m = 1e-05 millivolt; h = 0.015; V_fast_sodium_current_h_gate (V) millivolt
time_fast_sodium_current_h_gate (time) second; P_si = 7.5 nanoA per millimolar; d = 0.0011; V_second_inward_current_d_gate (V) millivolt; time_second_inward_current_d_gate (time) second; delta_d = 0.0001 millivolt; f = 0.785; V_second_inward_current_f_gate (V) millivolt; time_second_inward_current_f_gate (time) second; delta_f = 0.0001 millivolt; f2 = 0.785; alpha_f2 = 10 per second
K_mf2 = 0.0005 millimolar; V_second_inward_current_f2_gate (V) millivolt; time_second_inward_current_f2_gate (time) second; Cai_second_inward_current_f2_gate (Cai) millimolar; Nao = 140 millimolar; Nai = 7.5 millimolar; radius = 0.08 micrometre; length = 0.08 micrometre; V_e_ratio = 0.1; Cao = 2 millimolar; Cai_intracellular_calcium_concentration (Cai) = 5.8e-05 millimolar; Ca_up = 1.98 millimolar
Ca_rel = 0.55 millimolar; Ca_up_max = 5 millimolar; K_mCa = 0.002 millimolar; p = 0.785; tau_up = 0.005 second; tau_rep = 0.2 second; tau_rel = 0.01 second; rCa = 2; Kc = 3 millimolar; V_e = 0.00016077 micrometre3; Kb = 3 millimolar; pf = 1 per second
Ki = 140 millimolar